Reaction: H2O + 1-Chlorohexane <-> Cl- + 1-Hexanol (SABIO-RK)
MetaNetX Reaction: MNXR132995

Sphingomonas paucimobilis: haloalkane dehalogenase (EC 3.8.1.5), linB (D4Z2G1). Source: Catalytic mechanism of the maloalkane dehalogenase LinB from Sphingomonas paucimobilis UT26 (PMID 12952988).
  H2O + 1-Chlorohexane => Cl- + 1-Hexanol; rate law Competitive inhibition; recombinant; pH 8.6, 37 °C; concentration(Cl-) 0 to 1.8 M, Ki(Cl-) 0.888 ± 0.045 M, concentration(1-Hexanol) 0 to 0.02 M, Ki(1-Chlorohexane) 6.45 ± 0.36 M, Km(1-Chlorohexane) 1.6e-05 ± 4e-06 M, kcat 2.6 ± 0.27 s^-1, kcat/Km(1-Chlorohexane) 1.6e+05 M^-1 s^-1, Kd(Cl-) 0.806 ± 0.088 M, Ki(1-Hexanol) 0.0033 ± 0.0001 M